Proadifen
Homo sapiens, Comparative Toxicogenomics Database, MeSH D011335

Proadifen results in decreased expression of protein:
- ABCC2, BCL2L1, CYP3A4 (PMID 26721606)

Proadifen results in decreased activity of protein:
- CYP1A2, CYP2E1 (PMID 15618748)
- KCNH2 (PMID 28551711)

Proadifen results in increased expression of:
- ATF3, GDF15 (PMID 22683934)

Proadifen results in decreased expression of:
- EGR1, MCL1 (PMID 22683934)

Proadifen results in increased activity of protein:
- CASP3 (PMID 22683934)

Interactions in context:
- [Proadifen co-treated with Cisplatin] results in decreased expression of ABCC1 protein (PMID 26721606)
- [Proadifen co-treated with Cisplatin] results in increased expression of ABCC2 protein (PMID 26721606)
- [Proadifen co-treated with Cisplatin] results in increased expression of ABCG2 protein (PMID 26721606)
- Proadifen promotes the reaction [Particulate Matter analog inhibits the reaction [Dihydrotestosterone results in increased activity of AR protein]] (PMID 12970580)
- Proadifen promotes the reaction [Vehicle Emissions analog inhibits the reaction [Dihydrotestosterone results in increased activity of AR protein]] (PMID 12970580)
- [Proadifen co-treated with Cisplatin] results in decreased expression of BCL2 protein (PMID 26721606)
- Cisplatin promotes the reaction [Proadifen results in decreased expression of BCL2L1 protein] (PMID 26721606)
- Proadifen promotes the reaction [Cisplatin results in decreased expression of BCL2L1 protein] (PMID 26721606)
- Proadifen inhibits the reaction [Cisplatin results in increased expression of BIRC5 protein] (PMID 26721606)
- Proadifen inhibits the reaction [CYP2A6 protein results in increased metabolism of coumarin] (PMID 8819299)
- Proadifen inhibits the reaction [CYP2B6 protein results in increased metabolism of benzyloxyresorufin] (PMID 8819299)
- Proadifen inhibits the reaction [CYP2C protein results in increased metabolism of Tolbutamide] (PMID 8819299)
- Proadifen inhibits the reaction [CYP2E1 protein results in increased metabolism of aniline] (PMID 8819299)
- [Proadifen co-treated with Cisplatin] results in decreased expression of CYP3A4 protein (PMID 26721606)
- GSK3B protein affects the susceptibility to Proadifen (PMID 22683934)
- [N-(4-methoxybenzyl)-N'-(5-nitro-1,3-thiazol-2-yl)urea results in decreased activity of GSK3B protein] which results in decreased susceptibility to Proadifen (PMID 22683934)
- [Proadifen co-treated with Cisplatin] results in increased phosphorylation of H2AX protein (PMID 26721606)
- Proadifen promotes the reaction [Benzo(a)pyrene inhibits the reaction [Dihydrotestosterone results in increased expression of KLK3 protein]] (PMID 12799773)
- Proadifen promotes the reaction [benzo(k)fluoranthene inhibits the reaction [Dihydrotestosterone results in increased expression of KLK3 protein]] (PMID 12799773)
- Proadifen promotes the reaction [chrysene inhibits the reaction [Dihydrotestosterone results in increased expression of KLK3 protein]] (PMID 12799773)
- Proadifen inhibits the reaction [fluoranthene results in increased expression of NOS3 protein] (PMID 15183461)
- Proadifen inhibits the reaction [fluorene results in increased expression of NOS3 protein] (PMID 15183461)
- Proadifen inhibits the reaction [naphthalene results in increased expression of NOS3 protein] (PMID 15183461)
- [Proadifen co-treated with Cisplatin] results in increased cleavage of PARP1 protein (PMID 26721606)

Effects on cell and tissue processes:
- Cisplatin promotes the reaction [Proadifen results in decreased cell population proliferation], in Ovary, Cell Line, Tumor (PMID 26721606)
- Proadifen results in decreased cell population proliferation, in Ovary, Cell Line, Tumor (PMID 26721606)
- [Cisplatin co-treated with Proadifen] results in decreased glutathione biosynthetic process, in Ovary, Cell Line, Tumor (PMID 26721606)
- Proadifen results in decreased glutathione biosynthetic process, in Ovary, Cell Line, Tumor (PMID 26721606)
- Proadifen inhibits the reaction [Tetradecanoylphorbol Acetate results in increased positive regulation of superoxide anion generation], in Blood, Neutrophils, Cells, Cultured (PMID 12388057)
- Proadifen inhibits the reaction [tianeptine results in increased protein modification process], in Liver, Microsomes (PMID 2383287)
- Proadifen affects regulation of mitochondrial membrane potential, in Ovary, Cell Line, Tumor (PMID 26721606)
- [Proadifen co-treated with Cisplatin] affects regulation of mitochondrial membrane potential, in Ovary, Cell Line, Tumor (PMID 26721606)
